(+)-Sabinene
KEGG compound C20230

## Properties
* Formula: C10H16
* Exact mass: 136.1252
* Mol weight: 136.23

## Reactions
* (+)-Sabinene + NADPH + H+ + Oxygen <=> (+)-cis-Sabinol + NADP+ + H2O (R09935, EC 1.14.13.153)
* Geranyl diphosphate <=> (+)-Sabinene + Diphosphate (R09966, EC 4.2.3.110)

## Classification
* Lipids > PR  Prenol lipids > PR01 Isoprenoids > PR0102 C10 isoprenoids (monoterpenes) > PR010212 Bicyclic monoterpenoids

## Cross-references
* PubChem: 163311973
* ChEBI: 50029
* LIPIDMAPS: LMPR0102120036
* KNApSAcK: C00000857
